Metabolic pathway overview of the DEGs in Arg cultivar under salinity stress utilizing Mapman
Transcriptome analysis of bread wheat leaves in response to salt stress. Nazanin Amirbakhtiar, et al. PLoS One. 2021;16(7):e0254189. PMC8270127, F3

The down- and up-regulated genes are shown in red and blue, respectively.
